Ortholog: tetracenomycin F1 monooxygenase
KEGG ortholog K15969
Symbol: tcmH
EC: 1.13.12.21

[Reactions catalysed]
* Tetracenomycin F1 + Oxygen <=> Tetracenomycin D3 + H2O (R06700)

[Pathways]
* Biosynthesis of type II polyketide products (map01057)
* Metabolic pathways (map01100)
* Biosynthesis of secondary metabolites (map01110)

[Modules]
* Tetracenomycin C/8-demethyltetracenomycin C biosynthesis, tetracenomycin F2 => tetracenomycin C/8-demethyltetracenomycin C (M00783)

[Functional classification]
* KEGG Orthology (KO) > Brite Hierarchies > Protein families: metabolism > Polyketide biosynthesis proteins
* Enzymes > 1. Oxidoreductases > 1.13  Acting on single donors with incorporation of molecular oxygen (oxygenases) > 1.13.12  With incorporation of one atom of oxygen (internal monooxygenases or internal mixed-function oxidases) > 1.13.12.21  tetracenomycin-F1 monooxygenase
* Polyketide biosynthesis proteins > Polyketide tailoring proteins > Oxygenase

[References]
* Summers RG et al. The tcmVI region of the tetracenomycin C biosynthetic gene cluster of Streptomyces glaucescens encodes the tetracenomycin F1 monooxygenase, tetracenomycin F2 cyclase, and, most likely, a second cyclase. J Bacteriol 175:7571-80 (1993) PMID:8244926
* Shen B and Hutchinson CR. Tetracenomycin F1 monooxygenase: oxidation of a naphthacenone to a naphthacenequinone in the biosynthesis of tetracenomycin C in Streptomyces glaucescens. Biochemistry 32:6656-63 (1993) PMID:8329392
